Relations of Homo sapiens MED15P9 in Comparative Toxicogenomics Database, through Pathway Commons

MED15P9 is affected by methylmercury chloride [PMID 28001369].